# L-cystine transport system permease protein
KEGG ortholog K10009
Symbol: tcyB, tcyL

[Pathways]
ABC transporters (map02010)

[Functional classification]
KEGG Orthology (KO) > Brite Hierarchies > Protein families: signaling and cellular processes > Transporters
Transporters > ABC transporters, prokaryotic type > Phosphate and amino acid transporters > Cystine transporter

[Genes in model organisms]
Escherichia coli K-12 MG1655: tcyL
Bacillus subtilis subsp. subtilis 168: yckA, tcyB
Pseudomonas aeruginosa PAO1: PA0313

[Cross-references]
COG: COG0765
GO: 0015184
TC: 3.A.1.3.10 3.A.1.3.14 3.A.1.3.28

[References]
Walshaw DL et al. Distribution of a sub-class of bacterial ABC polar amino acid transporter and identification of an N-terminal region involved in solute specificity. FEBS Lett 414:397-401 (1997) PMID:9315727
Berger EA and Heppel LA. A binding protein involved in the transport of cystine and diaminopimelic acid in Escherichia coli. J Biol Chem 247:7684-94 (1972) PMID:4564569
Burguiere P et al. Three different systems participate in L-cystine uptake in Bacillus subtilis. J Bacteriol 186:4875-84 (2004) doi:10.1128/JB.186.15.4875-4884.2004
